Nucleoside diphosphate kinase 6 (gene NME6, UniProt O75414, HMDBP00114, locus 3p21); also called IPIA-alpha, Inhibitor of p53-induced apoptosis-alpha, NDK 6, NDP kinase 6, nm23-H6

Organism: Homo sapiens
EC: 2.7.4.6
General function: Involved in nucleoside diphosphate kinase activity
Specific function: Major role in the synthesis of nucleoside triphosphates other than ATP. The ATP gamma phosphate is transferred to the NDP beta phosphate via a ping-pong mechanism, using a phosphorylated active-site intermediate. Inhibitor of p53-induced apoptosis.
Domains: NDK (PF00334)

Reactions
Adenosine triphosphate + nucleoside diphosphate = ADP+nucleoside triphosphate (experimental data)
reaction R00124 (experimental data)
reaction R00156 (experimental data)
reaction R00330 (experimental data)
reaction R00570 (experimental data)
reaction R00722 (experimental data)
reaction R01137 (experimental data)
reaction R01857 (experimental data)
reaction R02093 (experimental data)
reaction R02326 (experimental data)
reaction R02331 (experimental data)
reaction R03530 (experimental data)

Associated metabolites
IDP; Inosine triphosphate; ADP; Guanosine diphosphate; Guanosine triphosphate; Deoxyadenosine triphosphate; dADP; dGDP; dGTP; Uridine triphosphate; Uridine 5'-diphosphate; Cytidine triphosphate; CDP; dCTP; dCDP; Deoxyuridine triphosphate; dUDP; Thymidine 5'-triphosphate; dTDP; Magnesium; Adenosine triphosphate; dIDP; 2'-Deoxyinosine triphosphate

Pathways
Adenine phosphoribosyltransferase deficiency (APRT) (SMP00535); Adenosine Deaminase Deficiency (SMP00144); Adenylosuccinate Lyase Deficiency (SMP00167); AICA-Ribosiduria (SMP00168); Azathioprine Action Pathway (SMP00427); Beta Ureidopropionase Deficiency (SMP00172); Dihydropyrimidinase Deficiency (SMP00178); Gout or Kelley-Seegmiller Syndrome (SMP00365); Lesch-Nyhan Syndrome (LNS) (SMP00364); Mercaptopurine Action Pathway (SMP00428); Mitochondrial DNA depletion syndrome (SMP00536); MNGIE (Mitochondrial Neurogastrointestinal Encephalopathy) (SMP00202); Molybdenum Cofactor Deficiency (SMP00203); Myoadenylate deaminase deficiency (SMP00537); Purine metabolism (map00230); Purine metabolism (map00230); Purine Nucleoside Phosphorylase Deficiency (SMP00210); Pyrimidine metabolism (map00240); Pyrimidine metabolism (map00240); Thioguanine Action Pathway (SMP00430); UMP Synthase Deficiency (Orotic Aciduria) (SMP00219); Xanthine Dehydrogenase Deficiency (Xanthinuria) (SMP00220); Xanthinuria type I (SMP00512); Xanthinuria type II (SMP00513)

Gene Ontology
Biological process: apoptotic process; negative regulation of cell growth; negative regulation of apoptotic process; CTP biosynthetic process; GTP biosynthetic process; UTP biosynthetic process; negative regulation of mitosis; nucleoside triphosphate biosynthetic process
Cellular component: mitochondrion
Function: adenyl ribonucleotide binding; binding; catalytic activity; phosphotransferase activity, phosphate group as acceptor; transferase activity; transferase activity, transferring phosphorus-containing groups; nucleoside binding; purine nucleoside binding; adenyl nucleotide binding; atp binding; nucleoside diphosphate kinase activity
Molecular function: nucleoside diphosphate kinase activity; ATP binding; metal ion binding
Process: nucleobase, nucleoside and nucleotide metabolic process; nucleobase, nucleoside, nucleotide and nucleic acid metabolic process; cellular nitrogen compound metabolic process; nitrogen compound metabolic process; metabolic process; pyrimidine nucleotide biosynthetic process; pyrimidine ribonucleoside triphosphate biosynthetic process; ctp biosynthetic process; nucleoside phosphate metabolic process; nucleotide metabolic process; pyrimidine nucleotide metabolic process; purine ribonucleoside triphosphate biosynthetic process; pyrimidine nucleoside triphosphate biosynthetic process; purine nucleoside triphosphate biosynthetic process; purine nucleotide biosynthetic process; gtp biosynthetic process; purine nucleotide metabolic process; utp biosynthetic process

References
PMID 14702039, PMID 15489334, PMID 10453732, PMID 16641997